Source: MetaCyc pathway diagram

Processes:
1. anthranilate + O2 + FADH2 => 3-hydroxyanthranilate + H+ + FAD + H2O
   catalysed by: GTNG_3160

Pathway name: anthranilate degradation IV (aerobic)

Identifier: PWY-6504
